M6A in osteoporosis, arthritis and osteosarcoma (Review)
Role of m6A in osteoporosis, arthritis and osteosarcoma (Review). Yibo Hu, et al. Exp Ther Med. 2021 Sep;22(3):926. PMC8281110, F6

Schematic model of m6A in regulating osteosarcoma. (A) Upper: METTL3 knockdown inhibits the expression of ATPase family ATAD2, and the proliferation and invasion of OS cells. Middle: METTL3 knockdown decreases m6A methylation and total mRNA levels of LEF1, followed by the inhibition of the activity of Wnt/b-catenin signalling pathway, such that the proliferation, migration and invasion ability of OS cells are inhibited. Lower: METTL3 knockdown decreases m6A and Drg1 mRNA levels, thereby decreasing both the mRNA and protein levels of DRG1, such that the migration and colony formation abilities of OS cells are inhibited. (B) ALKBH5 decreases the m6A modification of PVT1, thereby inhibiting the binding of reader protein YTHDF2 in PVT1 and suppressing PVT1 degradation, such that OS cell proliferation and tumour growth are promoted. m6A, RNA N6-methyladenine; METTL, methyltransferase-like; ATAD2, AAA domain-containing protein 2; OS, osteosarcoma; LEF1, lymphoid enhancer-binding factor 1; DRG1, GTP-binding protein 1; ALHBH5, α-ketoglutarate-dependent dioxygenase alkB homologue 5; YTHDF, YTH domain family.

Text mining of the figure suggests these Homo sapiens genes: METTL3, ATAD2, LEF1, DRG1, CTNNB1, ALKBH5, PVT1, YTHDF2
